Regulon: yoeB regulon
Species: Escherichia coli str. K-12 substr. MG1655
Database: Abasy Atlas
Regulator gene: b4539, ribosome-dependent mRNA interferase toxin YoeB

Activated targets (1):
- YefM-YoeB: strong evidence
